Metolazone
Homo sapiens, Comparative Toxicogenomics Database, MeSH D008788

Metolazone affects the expression of mRNA:
- HLA-B, HLA-DQB2 (PMID 25811541)

Metolazone results in increased activity of protein:
- NR1I2 (PMID 25455453)

Interactions in context:
- [Metolazone results in increased activity of NR1I2 protein] which results in increased expression of CYP3A4 mRNA (PMID 25455453)

Effects on cell and tissue processes:
- [Methyldopa co-treated with Hydralazine co-treated with Furosemide co-treated with Metolazone co-treated with Propranolol] results in decreased regulation of blood pressure, in Cardiovascular System (PMID 635611)
